VPS18
Type: protein
Organism: Homo sapiens
Identifier: Q9P253
Protein name: Vacuolar protein sorting-associated protein 18 homolog

Curated causal relations that act on it:
1. UBE2D2 (Ubiquitin-conjugating enzyme E2 D2) up-regulates the activity of VPS18 by binding.
  Evidence (PMID 16203730; Homo sapiens, HEK-293 cell): VPS18 Ubiquitylates SNK in Vitro and in Vivo. The ubiquitylation of proteins by hVPS18 was selectively mediated by UbcH4.
2. Ub:E2 (complex: E2 conjugating enzyme, Ubiquitin) up-regulates the activity of VPS18 by ubiquitination.
  Evidence (PMID 34199813; Homo sapiens): The ubiquitination process is mediated sequentially by three classes of enzymes consisting of a Ub-activating enzyme E1, a Ub-conjugating enzyme E2, and a Ub ligase E3. Ub is first activated by E1 in an adenosine 5′-triphosphate (ATP)-dependent manner t